# colibactin biosynthesis polyketide synthase
KEGG ortholog K26575
Symbol: clbI

Pathways:
- Nonribosomal peptide structures (map01054)

Functional classification:
- KEGG Orthology (KO) > Brite Hierarchies > Protein families: metabolism > Polyketide biosynthesis proteins
- Polyketide biosynthesis proteins > Polyketide synthase (PKS) > PKS-NRPS hybrid > Bacterial type (modular) > Colibactin synthetase

Cross-references:
- COG: COG3321

References:
- Nougayrede JP et al. Escherichia coli induces DNA double-strand breaks in eukaryotic cells. Science 313:848-51 (2006) PMID:16902142
- Tang JW et al. Biosynthesis and bioactivities of microbial genotoxin colibactins. Nat Prod Rep 39:991-1014 (2022) PMID:35288725
